Relations of Homo sapiens APBB2 in Comparative Toxicogenomics Database, through Pathway Commons
Gene-to-gene relations here were derived automatically, often by joining two papers through a shared chemical. They need not mean that one gene acts on the other.

APBB2 has its expression controlled by NOG [PMID 27188386].
APBB2 has its state changed by AQP7 [PMID 11972053, 32406909]; AQP9 [PMID 11972053, 19341753, 32406909]; AS3MT [PMID 28537708, 32406909]; CTSL [PMID 23968587, 32406909]; GSTO1 [PMID 16930657, 32406909]; PNP [PMID 12928150, 19248796, 32406909]; SLCO1B1 [PMID 16479312, 32406909].
APBB2 is affected by (-)-epigallocatechin 3-gallate [PMID 22079256]; 2,3,7,8-tetrachlorodibenzodioxine [PMID 18796159, 19933214, 20106945, 21215274, 24046277, 26232522]; 2-palmitoylglycerol [PMID 37199045]; Arsenic Trioxide [PMID 26705709]; Enterolactone [PMID 19167446]; FR900359 [PMID 37730182]; Lactic Acid [PMID 30851411]; Vitamin E [PMID 19244175]; acrolein [PMID 32699268]; aflatoxin B1 [PMID 30157460]; all-trans-retinoic acid [PMID 23724009]; alpha-pinene [PMID 32699268]; amphotericin B [PMID 28534445]; aristolochic acid A [PMID 33212167]; arsenite(3-) [PMID 32406909]; benzo[a]pyrene [PMID 19770486, 20064835, 20106945, 21632981, 21715664, 22316170 and 2 more]; benzo[a]pyrene diol epoxide I [PMID 19150397, 20382639]; benzo[e]pyrene [PMID 30157460]; bis(2-ethylhexyl) phthalate [PMID 31163220]; bisphenol A [PMID 20170705, 25181051, 30816183, 31601247]; bisphenol F [PMID 31601247]; cadmium atom [PMID 35301059]; carbamazepine [PMID 25979313]; chromium(6+) [PMID 30690063]; cisplatin [PMID 27392435].
APBB2 is affected by cobalt dichloride [PMID 19320972, 24386269]; copper(II) sulfate [PMID 19549813]; coumestrol [PMID 19167446]; cyclosporin A [PMID 27989131]; dorsomorphin [PMID 27188386]; doxorubicin [PMID 29803840]; entinostat [PMID 26272509, 27188386]; fulvestrant [PMID 31601247]; geraniol [PMID 27683099]; menadione [PMID 20044591]; methapyrilene [PMID 30157460]; methylmercury chloride [PMID 23179753, 26272509, 27188386]; ozone [PMID 32699268]; paracetamol [PMID 17585979, 22230336]; picoxystrobin [PMID 33512557]; potassium chromate [PMID 22079256, 22714537]; quercetin [PMID 21632981]; quinolin-8-ol [PMID 21632981]; resorcinol [PMID 22623647]; rotenone [PMID 33512557]; silicon dioxide [PMID 25351596]; sodium arsenite [PMID 34032870]; sunitinib [PMID 31533062]; torcetrapib [PMID 23228038]; trichostatin A [PMID 24935251].
APBB2 is affected by valproic acid [PMID 23179753, 25979313, 26272509, 27188386]; volatile organic compound [PMID 32699268].
APBB2 is in a complex with G3BP1.